UDP-N-acetyl-D-glucosamine biosynthesis II
Source: HumanCyc, through Pathway Commons. Organism: Homo sapiens.
These relations were computed from reaction records, so a cited paper may support only one of the underlying steps.

Relations between its molecules:
- Each of adenosine 5'-monophosphate(2-), N-acetyl-D-glucosamine 6-phosphate(2-), UDP-N-acetyl-alpha-D-glucosamine(2-), UDP-N-acetyl-D-galactosamine(2-), uridine 5'-monophosphate(2-), guanosine 5'-monophosphate(2-), 2-ammonio-2-deoxy-D-glucopyranose 6-phosphate(1-), cytidine 5'-monophosphate(2-), dTMP(2-) affects GFPT1 [PMID 11842094].
- alpha-D-glucose 1,6-bisphosphate(4-) affects PGM3 [PMID 11004509].
- Each of GFPT1, GFPT2 catalyses a step that precedes the step catalysed by GNPNAT1 [PMID 1460020, 10198162, 11842094, 18675810, 21310273].
- GNPNAT1 catalyses a step that precedes the step catalysed by PGM3 [PMID 11004509, 12174217, 18675810].
- GPI catalyses a step that precedes the step catalysed by GFPT1, GFPT2 [PMID 819039, 1460020, 2241164, 8530082, 10198162, 11842094 and 1 more].
- PGM3 catalyses a step that precedes the step catalysed by UAP1 [PMID 8025165, 9603950, 11004509, 11707391, 12174217].
- D-glucopyranose is consumed under control of GCK [PMID 8325892]; HK1 [PMID 1637300]; HK2 [PMID 2177945, 21177945]; HK3 [PMID 21072205]; HKDC1.
- Each of UTP(4-), N-acetyl-alpha-D-glucosamine 1-phosphate(2-) is consumed under control of UAP1 [PMID 8025165, 9603950, 11707391].
- acetyl-CoA(4-) is consumed under control of GNPNAT1 [PMID 18675810].
- N-acetyl-D-glucosamine 6-phosphate(2-) is consumed under control of PGM3 [PMID 11004509, 12174217].
- beta-D-fructofuranose 6-phosphate(2-) is consumed under control of GFPT1 [PMID 1460020, 10198162, 11842094, 21310273]; GFPT2 [PMID 1460020, 10198162, 21310273]; GPI [PMID 819039, 7989588, 11371164, 13538944].
- alpha-D-glucose 6-phosphate(2-) is consumed under control of GPI [PMID 819039].
- L-glutamine zwitterion is consumed under control of GFPT1 [PMID 1460020, 10198162, 11842094, 21310273]; GFPT2 [PMID 1460020, 10198162, 21310273].
- 2-ammonio-2-deoxy-D-glucopyranose 6-phosphate(1-) is consumed under control of GNPNAT1.
- D-glucopyranose is used to produce D-glucopyranose 6-phosphate.
- UTP(4-) is used to produce UDP-N-acetyl-alpha-D-glucosamine(2-) [PMID 9603950, 11707391].
- acetyl-CoA(4-) is used to produce coenzyme A(4-) [PMID 34392, 676035, 1121274, 1127438, 1339386, 1358203 and 233 more]; N-acetyl-D-glucosamine 6-phosphate(2-) [PMID 18675810].
- N-acetyl-D-glucosamine 6-phosphate(2-) is used to produce N-acetyl-alpha-D-glucosamine 1-phosphate(2-) [PMID 12174217].
- beta-D-fructofuranose 6-phosphate(2-) is used to produce L-glutamate(1-) [PMID 1460020, 10198162, 21310273]; alpha-D-glucose 6-phosphate(2-) [PMID 7989588, 11371164, 13538944]; 2-ammonio-2-deoxy-D-glucopyranose 6-phosphate(1-).
- N-acetyl-alpha-D-glucosamine 1-phosphate(2-) is used to produce UDP-N-acetyl-alpha-D-glucosamine(2-) [PMID 11707391].
- alpha-D-glucose 6-phosphate(2-) is used to produce beta-D-fructofuranose 6-phosphate(2-) [PMID 7989588, 11371164, 13538944].
- L-glutamine zwitterion is used to produce L-glutamate(1-) [PMID 762062, 1460020, 2564390, 3214421, 4348202, 4684686 and 16 more]; 2-ammonio-2-deoxy-D-glucopyranose 6-phosphate(1-).
- 2-ammonio-2-deoxy-D-glucopyranose 6-phosphate(1-) is used to produce N-acetyl-D-glucosamine 6-phosphate(2-), coenzyme A(4-).
- GCK controls production of D-glucopyranose 6-phosphate [PMID 8325892].
- GFPT1 controls production of L-glutamate(1-) [PMID 1460020, 10198162, 11842094, 21310273]; 2-ammonio-2-deoxy-D-glucopyranose 6-phosphate(1-) [PMID 11842094].
- GFPT2 controls production of L-glutamate(1-) [PMID 1460020, 10198162, 11842094, 21310273]; 2-ammonio-2-deoxy-D-glucopyranose 6-phosphate(1-).
- GNPNAT1 controls production of N-acetyl-D-glucosamine 6-phosphate(2-), coenzyme A(4-) [PMID 18675810].
- GPI controls production of beta-D-fructofuranose 6-phosphate(2-) [PMID 819039]; alpha-D-glucose 6-phosphate(2-) [PMID 819039, 7989588, 11371164, 13538944].
- HK1 controls production of D-glucopyranose 6-phosphate [PMID 1637300].
- HK2 controls production of D-glucopyranose 6-phosphate [PMID 2177945, 21177945].
- HK3 controls production of D-glucopyranose 6-phosphate [PMID 21072205].
- HKDC1 controls production of D-glucopyranose 6-phosphate.
- PGM3 controls production of N-acetyl-alpha-D-glucosamine 1-phosphate(2-) [PMID 11004509, 12174217].
- UAP1 controls production of UDP-N-acetyl-alpha-D-glucosamine(2-) [PMID 8025165, 9603950, 11707391].
- UTP(4-) reacts with N-acetyl-alpha-D-glucosamine 1-phosphate(2-) [PMID 11707391].
- acetyl-CoA(4-) reacts with 2-ammonio-2-deoxy-D-glucopyranose 6-phosphate(1-).
- beta-D-fructofuranose 6-phosphate(2-) reacts with L-glutamine zwitterion [PMID 1460020, 10198162, 21310273].

Genes (11): GCK, GFPT1, GFPT2, GNPNAT1, GPI, HK1, HK2, HK3, HKDC1, PGM3, UAP1
Small molecules (20): 2-ammonio-2-deoxy-D-glucopyranose 6-phosphate(1-); D-glucopyranose; D-glucopyranose 6-phosphate; L-glutamate(1-); L-glutamine zwitterion; N-acetyl-D-glucosamine 6-phosphate(2-); N-acetyl-alpha-D-glucosamine 1-phosphate(2-); UDP-N-acetyl-D-galactosamine(2-); UDP-N-acetyl-alpha-D-glucosamine(2-); UTP(4-); acetyl-CoA(4-); adenosine 5'-monophosphate(2-); alpha-D-glucose 1,6-bisphosphate(4-); alpha-D-glucose 6-phosphate(2-); beta-D-fructofuranose 6-phosphate(2-); coenzyme A(4-); cytidine 5'-monophosphate(2-); dTMP(2-); guanosine 5'-monophosphate(2-); uridine 5'-monophosphate(2-)